Organism: Homo sapiens

Regulation collected from pathway and interaction resources:
Signalling regulators without a cited paper, each activates [this complex]: ARF1, RAC1 [KEGG-MEDICUS]

Intercellular roles and location: intracellular

Target: ABI1+BRK1+CYFIP1+NCKAP1+WASF3
Identifier: complex of Q7L576_Q8IZP0_Q8WUW1_Q9UPY6_Q9Y2A7